Pathway: gluconeogenesis
Organism: Campylobacter lari (strain RM2100 / D67 / ATCC BAA-1060)

Class: Carbohydrate biosynthesis

Member: Phosphoenolpyruvate carboxykinase (ATP), gene pckA (Cla_1196), UniProt B9KD79, EC 4.1.1.49
  oxaloacetate + ATP = phosphoenolpyruvate + ADP + CO2 [RHEA:18617]
  Cofactors: Mn(2+)
  Location: Cytoplasm
  Function: Involved in the gluconeogenesis. Catalyzes the conversion of oxaloacetate (OAA) to phosphoenolpyruvate (PEP) through direct phosphoryl transfer between the nucleoside triphosphate and OAA.
  Evidence for the pathway: by sequence model
